Andersen2017 - Mathematical modelling as a proof of concept for MPNs as a human inflammation model for cancer development (BioModels BIOMD0000000852)

Publication: PMID 28859112
Annotated as: NCIT:C4345

This is a mathematical model investigating the role of chronic inflammation in the development and progression of myeloproliferative neoplasms (MPNs). The model describes the proliferation from stem cells to mature cells, including mutations of healthy stem cells to become malignant stem cells. The model also features a simple inflammatory coupling coping with cell death and affecting the basic model beneath.

Compartments: compartment (size 1) NCIT:C12431

Species
- x0: initial 10100; CL:0000037
- x1: initial 3.84e+10; CL:0000037; BTO:0002312
- y0: initial 0; NCIT:C12922; NCIT:C4345
- y1: initial 0; NCIT:C12922; BTO:0002312; NCIT:C4345
- a: initial 699; CL:0000000; NCIT:C28554
- s: initial 3.61; GO:0006954

Reactions
1. HSC_Self_Renewal: (nothing) => x0
   modifier: s (raises the rate)
   rate = compartment * Function_for_HSC_Self_Renewal(x0, rx, psi_x, s)
   GO:0017145
2. HSC_Death: x0 => a
   rate = compartment * dx0 * x0
   GO:0008219
3. HSC_Proliferation: x0 => (nothing)
   rate = compartment * ax * x0
   GO:0071425
4. HSC_MPN_Mutation: x0 => y0
   modifier: s (raises the rate)
   rate = compartment * Function_for_HSC_MPN_Mutation(rm, s, x0)
   NCIT:C17212
5. HSC_Proliferation_HMC: (nothing) => x1
   modifier: x0 (raises the rate)
   rate = compartment * Function_for_HSC_Proliferation_HMC(ax, Ax, x0)
   GO:0071425
6. HMC_Death: x1 => a
   rate = compartment * dx1 * x1
   GO:0008219
7. MPN_SC_Self_Renewal: (nothing) => y0
   modifier: s (raises the rate)
   rate = compartment * Function_for_MPN_SC_Self_Renewal(ry, psi_y, s, y0)
   GO:0017145
8. MPN_SC_Death: y0 => a
   rate = compartment * dy0 * y0
   GO:0008219
9. MPN_SC_Proliferation: y0 => (nothing)
   rate = compartment * ay * y0
   GO:0071425
10. MPN_SC_Proliferation_MPN_MC: (nothing) => y1
   modifier: y0 (raises the rate)
   rate = compartment * Function_for_MPN_SC_Proliferation_MPN_MC(ay, Ay, y0)
   GO:0071425
11. MPN_MC_Death: y1 => a
   rate = compartment * dy1 * y1
   GO:0008219
12. Dead_Cells_Elimination_Per_Cytokine: a => (nothing)
   modifier: s (raises the rate)
   rate = compartment * Function_for_Dead_Cells_Elimination_Per_Cytokine(ea, a, s)
13. Phagocyte_Upregulation_Dead_Cells: (nothing) => s
   modifier: a (raises the rate)
   rate = compartment * Function_for_Phagocyte_Upregulation_Dead_Cells(rs, a)
   GO:0006954
14. Cytokine_Elimination: s => (nothing)
   rate = compartment * es * s
15. Cytokines_Inflammation: (nothing) => s
   rate = compartment * Constant_flux__irreversible(inflammation)
   NCIT:C20151

Rules and equations
- x0_e4 = x0 / 10000
- y0_e4 = y0 / 10000
- x0_y0 = x0_e4 + y0_e4
- dy0 = ModelValue_3
- cyy = ModelValue_5
- cyx = ModelValue_5
- psi_y = 1 / (1 + (ModelValue_15 * x0 + ModelValue_16 * y0)^2)
- cxy = ModelValue_5
- psi_x = 1 / (1 + (ModelValue_5 * x0 + ModelValue_6 * y0)^2)
- dy1 = ModelValue_4
- ay = ModelValue_1
- Ay = ModelValue_2
- y1_e10 = y1 / 1e+10
- x1_e10 = x1 / 1e+10
- x1_y1 = x1_e10 + y1_e10

Functions
- Constant_flux__irreversible(v) = v
- Function_for_MPN_SC_Proliferation_MPN_MC(ay, Ay, y0) = ay * Ay * y0
- Function_for_Phagocyte_Upregulation_Dead_Cells(rs, a) = rs * a
- Function_for_HSC_Proliferation_HMC(ax, Ax, x0) = ax * Ax * x0
- Function_for_MPN_SC_Self_Renewal(ry, psi_y, s, y0) = ry * psi_y * s * y0
- Function_for_HSC_Self_Renewal(x0, rx, psi_x, s) = x0 * rx * psi_x * s
- Function_for_HSC_MPN_Mutation(rm, s, x0) = rm * s * x0
- Function_for_Dead_Cells_Elimination_Per_Cytokine(ea, a, s) = ea * a * s

Parameters
rx = 0.00087; ax = 1.1e-05; Ax = 4.7e+13; dx0 = 0.002; dx1 = 129; cxx = 7.5e-05; es = 2; rm = 2e-08; inflammation = 7; ry = 0.0013; rs = 0.0003; ea = 2e+09
ModelValue_2 (Initial for Ax) = 4.7e+13; ModelValue_1 (Initial for ax) = 1.1e-05; ModelValue_5 (Initial for cxx) = 7.5e-05; ModelValue_6 (Initial for cxy) = 7.5e-05; ModelValue_15 (Initial for cyx) = 7.5e-05; ModelValue_16 (Initial for cyy) = 7.5e-05; ModelValue_3 (Initial for dx0) = 0.002; ModelValue_4 (Initial for dx1) = 129

Initial assignments
- ModelValue_2 = Ax
- ModelValue_1 = ax
- ModelValue_5 = cxx
- ModelValue_6 = cxy
- ModelValue_15 = cyx
- ModelValue_16 = cyy
- ModelValue_3 = dx0
- ModelValue_4 = dx1